MNXR200154: reaction in the MetaNetX namespace

Reaction: N-acetyl-S-hydroxy-L-cysteine + a reduced two electron carrier = Acceptor + N-acetyl-L-cysteine + H2O
Not balanced or not checked.
Compounds:
- N-acetyl-S-hydroxy-L-cysteine (MNXM1378759; chebi:194344), C5H8NO4S, charge -1, SMILES CC(=O)N[C@@H](CSO)C(=O)[O-]
- a reduced two electron carrier (MNXM36; metacycM:Donor-H2), H4*, charge 0, SMILES [H][*]([H])([H])[H]
- Acceptor (MNXM8975; keggC:C00028)
- N-acetyl-L-cysteine (MNXM98606; chebi:78236), C5H8NO3S, charge -1, SMILES CC(=O)N[C@@H](CS)C(=O)[O-]
- H2O (WATER; mnx:WATER), H2O, charge 0, SMILES [H]O[H]
EC numbers: 1.8.4

The same reaction in each source database:
- MetaCyc RXN-23603: N-acetyl-L-cysteine + H2O + an oxidized electron carrier <= N-acetyl-S-hydroxy-L-cysteine + a reduced two electron carrier
